iECOK1_1307: Lipopolysaccharide Biosynthesis,  Recycling
Organism: Escherichia coli IHE3034
8 reactions and 3 genes.

- R1 glucosyl glucosyl glucosyl inner core oligosaccharide lipid A + UDPgalactose -> R1 galactosyl glucosyl glucosyl glucosyl inner core oligosaccharide lipid A + H+ + UDP in the cytosol. Galactosyltransferase I  LPS R1 core synthesis, encoded by rfaJ [ECOK1_4069].
- R1 galactosyl glucosyl glucosyl glucosyl inner core oligosaccharide lipid A + UDPgalactose -> Core oligosaccharide lipid A + H+ + UDP in the cytosol. Galactosyltransferase II  LPS R1 core synthesis, encoded by rfaJ [ECOK1_4067].
- R1 glucosyl inner core oligosaccharide lipid A with laurate + UDPglucose -> R1 glucosyl glucosyl inner core oligosaccharide lipid A with laurate + H+ + UDP in the cytosol. Glucosyltransferase I LPS R1 core synthesis, encoded by ECOK1_4066.
- R1 glucosyl glucosyl glucosyl inner core oligosaccharide lipid A with laurate + UDPgalactose -> R1 galactosyl glucosyl glucosyl glucosyl inner core oligosaccharide lipid A with laurate + H+ + UDP in the cytosol. Galactosyltransferase I  LPS R1 core synthesis, encoded by rfaJ [ECOK1_4069].
- R1 galactosyl glucosyl glucosyl glucosyl inner core oligosaccharide lipid A with laurate + UDPgalactose -> Core oligosaccharide lipid A with laurate + H+ + UDP in the cytosol. Galactosyltransferase II  LPS R1 core synthesis, encoded by rfaJ [ECOK1_4067].
- ATP + Heptosyl phospho heptosyl heptosyl kdo2 lipidA with laurate -> ADP + H+ + R1 inner core oligosaccharide lipid A E coli with laurate in the cytosol. LPS heptose kinase II  LPS core synthesis, encoded by rfaY [ECOK1_4068].
- ATP + Heptosyl-phospho-heptosyl-heptosyl-kdo2-lipidA -> ADP + H+ + R1 inner core oligosaccharide lipid A E coli in the cytosol. LPS heptose kinase II  LPS core synthesis, encoded by rfaY [ECOK1_4068].
- R1 glucosyl inner core oligosaccharide lipid A + UDPglucose -> R1 glucosyl glucosyl inner core oligosaccharide lipid A + H+ + UDP in the cytosol. Glucosyltransferase I LPS R1 core synthesis, encoded by ECOK1_4066.